C5a-C6a:X+*-*+O6a:C1b+O5a-C1b+O6a
KEGG reaction class RC01731 (atom-type changes at the reaction centre, the different atoms and the matched atoms)

Substrate-product pairs
* Chloroacetic acid / Chloroacetyl chloride
* 2-S-Glutathionyl acetate / 2-(S-Glutathionyl)acetyl chloride

Reactions
* Chloroacetyl chloride + H2O <=> Chloroacetic acid (R07096)
* 2-(S-Glutathionyl)acetyl chloride + H2O <=> 2-S-Glutathionyl acetate (R07097)

Pathways
* Metabolism of xenobiotics by cytochrome P450 (rn00980)
